Organism: Komagataella phaffii (strain GS115 / ATCC 20864) (Yeast) (Pichia pastoris)

Sub-pathway: chorismate from D-erythrose 4-phosphate and phosphoenolpyruvate
Step 2 of 7: Pentafunctional AROM polypeptide, gene ARO1 (PAS_chr3_0506), UniProt C4R4R8, EC 4.2.3.4, 2.5.1.19, 2.7.1.71, 4.2.1.10, 1.1.1.25
  7-phospho-2-dehydro-3-deoxy-D-arabino-heptonate = 3-dehydroquinate + phosphate [RHEA:21968]
  3-dehydroquinate = 3-dehydroshikimate + H2O [RHEA:21096]
  shikimate + NADP(+) = 3-dehydroshikimate + NADPH + H(+) [RHEA:17737]
  shikimate + ATP = 3-phosphoshikimate + ADP + H(+) [RHEA:13121]
  3-phosphoshikimate + phosphoenolpyruvate = 5-O-(1-carboxyvinyl)-3-phosphoshikimate + phosphate [RHEA:21256]
  Cofactors: Zn(2+)
  Location: Cytoplasm
  Function: The AROM polypeptide catalyzes 5 consecutive enzymatic reactions in prechorismate polyaromatic amino acid biosynthesis.
  Evidence for the pathway: by sequence model
Step 3 of 7: Pentafunctional AROM polypeptide, gene ARO1 (PAS_chr3_0506), UniProt C4R4R8, EC 4.2.3.4, 2.5.1.19, 2.7.1.71, 4.2.1.10, 1.1.1.25
  7-phospho-2-dehydro-3-deoxy-D-arabino-heptonate = 3-dehydroquinate + phosphate [RHEA:21968]
  3-dehydroquinate = 3-dehydroshikimate + H2O [RHEA:21096]
  shikimate + NADP(+) = 3-dehydroshikimate + NADPH + H(+) [RHEA:17737]
  shikimate + ATP = 3-phosphoshikimate + ADP + H(+) [RHEA:13121]
  3-phosphoshikimate + phosphoenolpyruvate = 5-O-(1-carboxyvinyl)-3-phosphoshikimate + phosphate [RHEA:21256]
  Cofactors: Zn(2+)
  Location: Cytoplasm
  Function: The AROM polypeptide catalyzes 5 consecutive enzymatic reactions in prechorismate polyaromatic amino acid biosynthesis.
  Evidence for the pathway: by sequence model
Step 4 of 7: Pentafunctional AROM polypeptide, gene ARO1 (PAS_chr3_0506), UniProt C4R4R8, EC 4.2.3.4, 2.5.1.19, 2.7.1.71, 4.2.1.10, 1.1.1.25
  7-phospho-2-dehydro-3-deoxy-D-arabino-heptonate = 3-dehydroquinate + phosphate [RHEA:21968]
  3-dehydroquinate = 3-dehydroshikimate + H2O [RHEA:21096]
  shikimate + NADP(+) = 3-dehydroshikimate + NADPH + H(+) [RHEA:17737]
  shikimate + ATP = 3-phosphoshikimate + ADP + H(+) [RHEA:13121]
  3-phosphoshikimate + phosphoenolpyruvate = 5-O-(1-carboxyvinyl)-3-phosphoshikimate + phosphate [RHEA:21256]
  Cofactors: Zn(2+)
  Location: Cytoplasm
  Evidence for the pathway: by sequence model
Step 5 of 7: Pentafunctional AROM polypeptide, gene ARO1 (PAS_chr3_0506), UniProt C4R4R8, EC 4.2.3.4, 2.5.1.19, 2.7.1.71, 4.2.1.10, 1.1.1.25
  7-phospho-2-dehydro-3-deoxy-D-arabino-heptonate = 3-dehydroquinate + phosphate [RHEA:21968]
  3-dehydroquinate = 3-dehydroshikimate + H2O [RHEA:21096]
  shikimate + NADP(+) = 3-dehydroshikimate + NADPH + H(+) [RHEA:17737]
  shikimate + ATP = 3-phosphoshikimate + ADP + H(+) [RHEA:13121]
  3-phosphoshikimate + phosphoenolpyruvate = 5-O-(1-carboxyvinyl)-3-phosphoshikimate + phosphate [RHEA:21256]
  Cofactors: Zn(2+)
  Location: Cytoplasm
  Evidence for the pathway: by sequence model
Step 6 of 7: Pentafunctional AROM polypeptide, gene ARO1 (PAS_chr3_0506), UniProt C4R4R8, EC 4.2.3.4, 2.5.1.19, 2.7.1.71, 4.2.1.10, 1.1.1.25
  7-phospho-2-dehydro-3-deoxy-D-arabino-heptonate = 3-dehydroquinate + phosphate [RHEA:21968]
  3-dehydroquinate = 3-dehydroshikimate + H2O [RHEA:21096]
  shikimate + NADP(+) = 3-dehydroshikimate + NADPH + H(+) [RHEA:17737]
  shikimate + ATP = 3-phosphoshikimate + ADP + H(+) [RHEA:13121]
  3-phosphoshikimate + phosphoenolpyruvate = 5-O-(1-carboxyvinyl)-3-phosphoshikimate + phosphate [RHEA:21256]
  Cofactors: Zn(2+)
  Location: Cytoplasm
  Evidence for the pathway: by sequence model

Pathway: chorismate biosynthesis (metabolic intermediate biosynthesis) in Komagataella phaffii (strain GS115 / ATCC 20864) (Yeast) (Pichia pastoris).
